Curated chemical-gene interactions, Comparative Toxicogenomics Database
Organism: Mus musculus

The compound results in increased expression of protein:
- Gdf11, Map1lc3b, Ncoa1 (PMID 37105376)

The compound results in decreased expression of protein:
- Fth1, Sqstm1 (PMID 37105376)

Interactions in context:
- GDF11 protein promotes the reaction [sodium bisulfide inhibits the reaction [the compound results in decreased expression of FTH1 protein]] (PMID 37105376)
- sodium bisulfide inhibits the reaction [the compound results in decreased expression of FTH1 protein] (PMID 37105376)
- GDF11 protein inhibits the reaction [Hydrogen Sulfide inhibits the reaction [the compound results in decreased expression of SQSTM1 protein]] (PMID 37105376)
- GDF11 protein promotes the reaction [sodium bisulfide inhibits the reaction [the compound results in increased expression of MAP1LC3B protein]] (PMID 37105376)
- GDF11 protein promotes the reaction [sodium bisulfide inhibits the reaction [the compound results in increased expression of NCOA1 protein]] (PMID 37105376)
- sodium bisulfide inhibits the reaction [the compound results in increased expression of GDF11 protein] (PMID 37105376)
- sodium bisulfide inhibits the reaction [the compound results in increased expression of MAP1LC3B protein] (PMID 37105376)
- sodium bisulfide inhibits the reaction [the compound results in increased expression of NCOA1 protein] (PMID 37105376)
- Hydrogen Sulfide inhibits the reaction [the compound results in decreased expression of SQSTM1 protein] (PMID 37105376)

Effects on cell and tissue processes:
- GDF11 protein promotes the reaction [sodium bisulfide inhibits the reaction [the compound results in increased negative regulation of glutathione biosynthetic process]], in Brain, Hippocampus, Cell Line (PMID 37105376)
- the compound results in increased negative regulation of glutathione biosynthetic process, in Brain, Hippocampus, Cell Line (PMID 37105376)
- sodium bisulfide inhibits the reaction [the compound results in increased negative regulation of glutathione biosynthetic process], in Brain, Hippocampus, Cell Line (PMID 37105376)
- GDF11 protein promotes the reaction [sodium bisulfide inhibits the reaction [the compound results in increased positive regulation of ferroptosis]], in Brain, Hippocampus, Cell Line (PMID 37105376)
- the compound results in increased positive regulation of ferroptosis, in Brain, Hippocampus, Cell Line (PMID 37105376)
- sodium bisulfide inhibits the reaction [the compound results in increased positive regulation of ferroptosis], in Brain, Hippocampus, Cell Line (PMID 37105376)
- GDF11 protein promotes the reaction [sodium bisulfide inhibits the reaction [the compound results in increased positive regulation of lipid catabolic process]], in Brain, Hippocampus, Cell Line (PMID 37105376)
- the compound results in increased positive regulation of lipid catabolic process, in Brain, Hippocampus, Cell Line (PMID 37105376)
- sodium bisulfide inhibits the reaction [the compound results in increased positive regulation of lipid catabolic process], in Brain, Hippocampus, Cell Line (PMID 37105376)

Compound: paraform (MeSH C003043)
